LYPD3: pathway-derived functional interactions
Reactome functional interaction network. Organism: Homo sapiens.

- LYPD3 is acted on by [catalysis] GPLD1.